Pathway figure: Lactase pathway
Paper: The Butyrogenic and Lactic Bacteria of the Gut Microbiota Determine the Outcome of Allogenic Hematopoietic Cell Transplant. Christian Albert Devaux, et al. Front Microbiol. 2020;11:1642. PMC7387665, F4

Caption: The lactase pathway. The FGF21 was found to enhance MAPkinases (ERK1/2) phosphorylation in intestinal explants and to stimulate lactase production and glucose homeostasis. The lactic acid bacteria (LAB) of the intestinal microbiota are the main source of lactase in adult. Bacterial lactase genes in the intestinal microbiota derived from Actinobacteria, Proteobacteria, and Firmicutes. The bacterial species that transform the carbohydrates into lactate mainly belong to the genera Bifidobacterium and Lactobacillus, as well as Streptococcus and Enterococcus. Lactate is produced by reduction of pyruvate. LAB can be divided in two metabolic classes: first, the homofermentative bacteria that produce lactate includes some Lactobacilli and most species of Pediococcus, Vagococci, Streptococci, Tetragenococci, and Enterococci (including Enterococcus faecium), and the heterofermentative species include Leuconostocs, Oenococci, Weissella species, and some lactobacilli that produce lactate, carbon-dioxide (CO2), acetate, and/or ethanol. Patients receiving allo-HCT as treatment of hematologic malignancies and who have an abundance of lactase-producing bacteria (left) produce lactate from lactose and are less sensitive to GVHD. Patients with allo-HCT, who carry a microbiota that produces low lactase, accumulate lactose that increases the abundance of lactose auxotroph bacteria (En. faecium) with a concomitant decrease of the microbiota diversity (right), triggering pro-inflammatory responses, and serving as a breeding ground for GVHD.
